Pathogenic Escherichia coli infection
Homo sapiens pathway, WikiPathways WP2272
Classified as: epithelial cell of small intestine; pathogenic Escherichia coli infection pathway; epithelial cell of large intestine

Escherichia coli (commonly abbreviated E. coli) is a gram-negative, rod-shaped bacterium that is commonly found in the lower intestine of warm-blooded organisms (endotherms). Most E. coli strains are harmless, but some serotypes are pathogenic and can cause serious food poisoning in humans, and are occasionally responsible for product recalls. E. coli are also responsible for a majority of cases of urinary tract infections. The harmless strains are part of the normal flora of the gut, and can benefit their hosts by producing vitamin K2, and by preventing the establishment of pathogenic bacteria within the intestine.

Sources: KEGG

Proteins on this pathway have targeted assays available via the CPTAC Assay Portal

Steps of the pathway (the order is not curated; it follows the arrows of the diagram):
1. StxA (stx1A) -> Intestinal tract Kidney ....... Inhibition of protein synthesis (dashed line)
2. Bfp (bfpA) -> Phosphatidylethanolamine (PCrel;53;22)
3. Flagellin -> TLR5
4. TLR5 -> [Toll-like receptor signaling pathway] (dashed line)
5. [Toll-like receptor signaling pathway] -> Inflammation (dashed line)
6. LPS -> CD14
7. CD14 -> TLR4 (dashed line; PPrel;2;9; activation; -->)
8. TLR4 -> [Toll-like receptor signaling pathway] (dashed line)
9. EspG is linked to hsa:10376 hsa:112714 hsa:113457 hsa:51807 hsa:7277 hsa:7278 hsa:7846 hsa:79861 hsa:84790 (TUBA8, TUBA4A, TUBA3C, TUBA1C, TUBA3E, TUBA1A, TUBA3D, TUBA1B, TUBAL3) (PPrel;14;15; binding/association; ---)
10. EspG is linked to hsa:10381 hsa:10382 hsa:10383 hsa:203068 hsa:347688 hsa:347733 hsa:56604 hsa:7280 hsa:81027 hsa:84617 (TUBB6, TUBB8, TUBB3, TUBB2B, TUBB2C (TUBB4B), TUBB4 (TUBB4A), TUBB4Q (TUBB7P), TUBB1, TUBB, TUBB2A) (PPrel;14;47; binding/association; ---)
11. hsa:10376 hsa:112714 hsa:113457 hsa:51807 hsa:7277 hsa:7278 hsa:7846 hsa:79861 hsa:84790 (TUBA8, TUBA4A, TUBA3C, TUBA1C, TUBA3E, TUBA1A, TUBA3D, TUBA1B, TUBAL3) -> ARHGEF2 (dashed line; PPrel;15;42; activation; -->)
12. ARHGEF2 -> RHOA (dashed line; PPrel;42;44; activation; -->)
13. RHOA -> hsa:6093 hsa:9475 (ROCK1, ROCK2) (dashed line; PPrel;44;28; activation; -->)
14. hsa:6093 hsa:9475 (ROCK1, ROCK2) -> [Regulation of actin cytoskeleton] (dashed line)
15. [Regulation of actin cytoskeleton] -> Stress fiber formation (dashed line)
16. Stress fiber formation -> Cytoskeleton rearrangement (dashed line)
17. hsa:10381 hsa:10382 hsa:10383 hsa:203068 hsa:347688 hsa:347733 hsa:56604 hsa:7280 hsa:81027 hsa:84617 (TUBB6, TUBB8, TUBB3, TUBB2B, TUBB2C (TUBB4B), TUBB4 (TUBB4A), TUBB4Q (TUBB7P), TUBB1, TUBB, TUBB2A) -> ARHGEF2 (dashed line; PPrel;47;42; activation; -->)
18. EspG2 (NCTC8603_02587) is linked to hsa:10376 hsa:112714 hsa:113457 hsa:51807 hsa:7277 hsa:7278 hsa:7846 hsa:79861 hsa:84790 (TUBA8, TUBA4A, TUBA3C, TUBA1C, TUBA3E, TUBA1A, TUBA3D, TUBA1B, TUBAL3) (PPrel;52;15; binding/association; ---)
19. EspG2 (NCTC8603_02587) is linked to hsa:10381 hsa:10382 hsa:10383 hsa:203068 hsa:347688 hsa:347733 hsa:56604 hsa:7280 hsa:81027 hsa:84617 (TUBB6, TUBB8, TUBB3, TUBB2B, TUBB2C (TUBB4B), TUBB4 (TUBB4A), TUBB4Q (TUBB7P), TUBB1, TUBB, TUBB2A) (PPrel;52;47; binding/association; ---)
20. Type III protein secretion system -> (EspG, EspG2 (NCTC8603_02587))
21. Type III protein secretion system -> Tir
22. Type III protein secretion system -> EspH
23. Type III protein secretion system -> (EspF, Map)
24. Type III protein secretion system -> EspFU (espF(U))
25. Tir -> EspFU (espF(U)) (dashed line; PPrel;12;38; activation; -->)
26. Tir is linked to Eae (PPrel;12;13; binding/association; ---)
27. Tir -| CDC42 (PPrel;12;32; inhibition; --|)
28. EspFU (espF(U)) -> hsa:7454 hsa:8976 (WASL, WAS) (dashed line; PPrel;38;37; activation; -->)
29. hsa:7454 hsa:8976 (WASL, WAS) -> hsa:10092 hsa:10093 hsa:10094 hsa:10095 hsa:10109 hsa:10552 hsa:653888 hsa:81873 (ARPC5, actin-related protein 2/3 complex subunit 1B-like, ARPC1A, ARPC4, ARPC3, ARPC5L, ARPC2, ARPC1B) (dashed line; PPrel;37;54; activation; -->)
30. hsa:10092 hsa:10093 hsa:10094 hsa:10095 hsa:10109 hsa:10552 hsa:653888 hsa:81873 (ARPC5, actin-related protein 2/3 complex subunit 1B-like, ARPC1A, ARPC4, ARPC3, ARPC5L, ARPC2, ARPC1B) -> hsa:60 hsa:71 (ACTG1, ACTB) (dashed line; PPrel;54;55; activation; -->)
31. hsa:60 hsa:71 (ACTG1, ACTB) -> Pedestal formation (dashed line)
32. Pedestal formation -> Cytoskeleton rearrangement (dashed line)
33. Eae is linked to NCL (NUCLEOLIN) (PPrel;13;45; binding/association; ---)
34. Eae -> Map (dashed line; PPrel;13;24; activation; -->)
35. Eae -> EspF (dashed line; PPrel;13;33; activation; -->)
36. Map -> CDC42 + Filipodium formation (dashed line; PPrel;24;32; activation; -->)
37. CDC42 -> [Regulation of actin cytoskeleton] (dashed line)
38. EspF is linked to (KRT18, YWHAZ)
39. (KRT18, YWHAZ) -> Alterations in the IF network architecture (dashed line)
40. Alterations in the IF network architecture -> Cytoskeleton rearrangement (dashed line)
41. EspH -| CDC42 + Retraction of filopodium (PPrel;29;32; inhibition; --|)
42. (EspF, Map) -> [Apoptosis] (dashed line)
43. EspFU (espF(U)) -> (OCLN, EZR, CLDN1, occludin-like (OCLN)) (dashed line; PPrel;16;31; activation; -->)
44. (OCLN, EZR, CLDN1, occludin-like (OCLN)) -> Redistribution (dashed line)
45. Redistribution -> Disruption of tight junctions (dashed line)
46. hsa:25 hsa:2534 (ABL1, FYN) -> Tir
47. Retraction of filopodium -> Cytoskeleton rearrangement (dashed line)
48. Filipodium formation -> Cytoskeleton rearrangement (dashed line)
49. outer membrane protein -> (OCLN, EZR, CLDN1, occludin-like (OCLN)) (dashed line)
50. outer membrane protein -> PRKCA (dashed line)
51. PRKCA is linked to CDH1
52. CDH1 is required for CTNNB1
53. CTNNB1 -> Disruption of adherens junctions (dashed line)

Also drawn, without a connecting line: hsa:2017 hsa:3059 (CTTN, HCLS1); [Flagellar assembly]; hsa:4690 hsa:8440 (NCK1, NCK2); hsa:10381 hsa:10382 hsa:10383 hsa:203068 hsa:347688 hsa:347733 hsa:56604 hsa:7280 hsa:81027 hsa:84617 (TUBB6, TUBB1, TUBB4Q (TUBB7P), TUBB8, TUBB2B, TUBB4 (TUBB4A), TUBB2C (TUBB4B), TUBB, TUBB2A, TUBB3); StxB (stx2B); LY96; Tir; EspG; EspF; Map; EspH; EspG2 (NCTC8603_02587); NleA (BG944_004227); NleH; EspFU (espF(U)); ITGB1; YWHAQ

Gene products (70): TUBB6, EspF, EspG, NCTC8603_02587, KRT18, ARHGEF2, ARPC5, TUBB8, OCLN, TUBA8, EZR, ABL1, ITGB1, TUBB3, WASL, TUBB2B, FYN, CDC42, eae, TUBB4B, TUBA4A, stx1A, TUBA3C, stx2B, TUBB4A, TUBA1C, espF(U), espH, ACTG1, TLR5, TUBA3E, PRKCA, TUBA1A, YWHAZ, ACTB, CLDN1, LY96, CTTN, actin-related protein 2/3 complex subunit 1B-like, NUCLEOLIN, WAS, TUBA3D, HCLS1, ROCK1, bfpA, Map, TUBA1B, ARPC1A, ARPC4, CTNNB1, ARPC3, RHOA, TUBAL3, ARPC5L, ROCK2, TUBB7P, TUBB1, ARPC2, CD14, TUBB, CDH1, tir, NCK1, NCK2, YWHAQ, TUBB2A, TLR4, ARPC1B, NleH, BG944_004227

Small molecules: Phosphatidylethanolamine

Linked pathways: Regulation of actin cytoskeleton; Adherens junction; Tight junction; Toll-like receptor signaling pathway; Flagellar assembly; Apoptosis
Diagram labels: Pathogen: Enteropathogenic Escherichia coli (EPEC) Enterohermorrhagic Escherichia coli (EHEC); Host: Small intestinal epithelial cell (EPEC) Large intestinal epithelial cell (EHEC); Translocation; Toxins; Pilus; LEE-encoded effectors; Disruption of microtuble network; non-LEE-encoded effectors; Prophage-carried effectors; Mitochondrial dysfunction
Notes on components:
- TUBB6: Original kegg element: gene;47;hsa:10381 hsa:10382 hsa:10383 hsa:203068 hsa:347688 hsa:347733 hsa:56604 hsa:7280 hsa:81027 hsa:84617
- KRT18: Original kegg element: gene;25;hsa:3875
- ARHGEF2: Original kegg element: gene;42;hsa:9181
- [Regulation of actin cytoskeleton]: Original kegg element: map;20;path:hsa04810
- ARPC5: Original kegg element: gene;54;hsa:10092 hsa:10093 hsa:10094 hsa:10095 hsa:10109 hsa:10552 hsa:653888 hsa:81873
- TUBB8: Original kegg element: gene;47;hsa:10381 hsa:10382 hsa:10383 hsa:203068 hsa:347688 hsa:347733 hsa:56604 hsa:7280 hsa:81027 hsa:84617
- OCLN: Original kegg element: gene;30;hsa:100506658 hsa:4950
- TUBA8: Original kegg element: gene;15;hsa:10376 hsa:112714 hsa:113457 hsa:51807 hsa:7277 hsa:7278 hsa:7846 hsa:79861 hsa:84790
- EZR: Original kegg element: gene;31;hsa:7430
- ABL1: Original kegg element: gene;35;hsa:25 hsa:2534
- ITGB1: Original kegg element: gene;40;hsa:3688
- TUBB3: Original kegg element: gene;47;hsa:10381 hsa:10382 hsa:10383 hsa:203068 hsa:347688 hsa:347733 hsa:56604 hsa:7280 hsa:81027 hsa:84617
- WASL: Original kegg element: gene;37;hsa:7454 hsa:8976
- TUBB2B: Original kegg element: gene;47;hsa:10381 hsa:10382 hsa:10383 hsa:203068 hsa:347688 hsa:347733 hsa:56604 hsa:7280 hsa:81027 hsa:84617
- FYN: Original kegg element: gene;35;hsa:25 hsa:2534
- CDC42: Original kegg element: gene;32;hsa:998
- TUBB2C (TUBB4B): Original kegg element: gene;47;hsa:10381 hsa:10382 hsa:10383 hsa:203068 hsa:347688 hsa:347733 hsa:56604 hsa:7280 hsa:81027 hsa:84617
- TUBA4A: Original kegg element: gene;15;hsa:10376 hsa:112714 hsa:113457 hsa:51807 hsa:7277 hsa:7278 hsa:7846 hsa:79861 hsa:84790
- TUBA3C: Original kegg element: gene;15;hsa:10376 hsa:112714 hsa:113457 hsa:51807 hsa:7277 hsa:7278 hsa:7846 hsa:79861 hsa:84790
- [Adherens junction]: Original kegg element: map;5;path:hsa04520
- TUBB4 (TUBB4A): Original kegg element: gene;47;hsa:10381 hsa:10382 hsa:10383 hsa:203068 hsa:347688 hsa:347733 hsa:56604 hsa:7280 hsa:81027 hsa:84617
- TUBA1C: Original kegg element: gene;15;hsa:10376 hsa:112714 hsa:113457 hsa:51807 hsa:7277 hsa:7278 hsa:7846 hsa:79861 hsa:84790
- [Tight junction]: Original kegg element: map;6;path:hsa04530
- ACTG1: Original kegg element: gene;55;hsa:60 hsa:71
- TLR5: Original kegg element: gene;10;hsa:7100
- TUBA3E: Original kegg element: gene;15;hsa:10376 hsa:112714 hsa:113457 hsa:51807 hsa:7277 hsa:7278 hsa:7846 hsa:79861 hsa:84790
- PRKCA: Original kegg element: gene;36;hsa:5578
- TUBA1A: Original kegg element: gene;15;hsa:10376 hsa:112714 hsa:113457 hsa:51807 hsa:7277 hsa:7278 hsa:7846 hsa:79861 hsa:84790
- YWHAZ: Original kegg element: gene;23;hsa:7534
- ACTB: Original kegg element: gene;55;hsa:60 hsa:71
- CLDN1: Original kegg element: gene;39;hsa:9076
- LY96: Original kegg element: gene;3;hsa:23643
- CTTN: Original kegg element: gene;27;hsa:2017 hsa:3059
- actin-related protein 2/3 complex subunit 1B-like: Original kegg element: gene;54;hsa:10092 hsa:10093 hsa:10094 hsa:10095 hsa:10109 hsa:10552 hsa:653888 hsa:81873
- NCL (NUCLEOLIN): Original kegg element: gene;45;hsa:4691
- WAS: Original kegg element: gene;37;hsa:7454 hsa:8976
- TUBA3D: Original kegg element: gene;15;hsa:10376 hsa:112714 hsa:113457 hsa:51807 hsa:7277 hsa:7278 hsa:7846 hsa:79861 hsa:84790
- HCLS1: Original kegg element: gene;27;hsa:2017 hsa:3059
- ROCK1: Original kegg element: gene;28;hsa:6093 hsa:9475
- TUBA1B: Original kegg element: gene;15;hsa:10376 hsa:112714 hsa:113457 hsa:51807 hsa:7277 hsa:7278 hsa:7846 hsa:79861 hsa:84790
- ARPC1A: Original kegg element: gene;54;hsa:10092 hsa:10093 hsa:10094 hsa:10095 hsa:10109 hsa:10552 hsa:653888 hsa:81873
- ARPC4: Original kegg element: gene;54;hsa:10092 hsa:10093 hsa:10094 hsa:10095 hsa:10109 hsa:10552 hsa:653888 hsa:81873
- [Regulation of actin cytoskeleton]: Original kegg element: map;1;path:hsa04810
- CTNNB1: Original kegg element: gene;26;hsa:1499
- ARPC3: Original kegg element: gene;54;hsa:10092 hsa:10093 hsa:10094 hsa:10095 hsa:10109 hsa:10552 hsa:653888 hsa:81873
- RHOA: Original kegg element: gene;44;hsa:387
- TUBAL3: Original kegg element: gene;15;hsa:10376 hsa:112714 hsa:113457 hsa:51807 hsa:7277 hsa:7278 hsa:7846 hsa:79861 hsa:84790
- ARPC5L: Original kegg element: gene;54;hsa:10092 hsa:10093 hsa:10094 hsa:10095 hsa:10109 hsa:10552 hsa:653888 hsa:81873
- ROCK2: Original kegg element: gene;28;hsa:6093 hsa:9475
- TUBB4Q (TUBB7P): Original kegg element: gene;47;hsa:10381 hsa:10382 hsa:10383 hsa:203068 hsa:347688 hsa:347733 hsa:56604 hsa:7280 hsa:81027 hsa:84617
- occludin-like (OCLN): Original kegg element: gene;30;hsa:100506658 hsa:4950
- TUBB1: Original kegg element: gene;47;hsa:10381 hsa:10382 hsa:10383 hsa:203068 hsa:347688 hsa:347733 hsa:56604 hsa:7280 hsa:81027 hsa:84617
- [Toll-like receptor signaling pathway]: Original kegg element: map;7;path:hsa04620
- ARPC2: Original kegg element: gene;54;hsa:10092 hsa:10093 hsa:10094 hsa:10095 hsa:10109 hsa:10552 hsa:653888 hsa:81873
- CD14: Original kegg element: gene;2;hsa:929
- TUBB: Original kegg element: gene;47;hsa:10381 hsa:10382 hsa:10383 hsa:203068 hsa:347688 hsa:347733 hsa:56604 hsa:7280 hsa:81027 hsa:84617
- CDH1: Original kegg element: gene;17;hsa:999
- NCK1: Original kegg element: gene;41;hsa:4690 hsa:8440
- NCK2: Original kegg element: gene;41;hsa:4690 hsa:8440
- YWHAQ: Original kegg element: gene;18;hsa:10971
- [Flagellar assembly]: Original kegg element: map;4;path:map02040
- TUBB2A: Original kegg element: gene;47;hsa:10381 hsa:10382 hsa:10383 hsa:203068 hsa:347688 hsa:347733 hsa:56604 hsa:7280 hsa:81027 hsa:84617
- TLR4: Original kegg element: gene;9;hsa:7099
- [Apoptosis]: Original kegg element: map;19;path:hsa04210
- ARPC1B: Original kegg element: gene;54;hsa:10092 hsa:10093 hsa:10094 hsa:10095 hsa:10109 hsa:10552 hsa:653888 hsa:81873
- Type III protein secretion system: Original kegg element: map;4;path:map02040
References:
- Kaper, James B. et al. (2004) Pathogenic escherichia coli. Nature Reviews Microbiology. PMID 15040260